Relations of Homo sapiens MIRLET7I in Comparative Toxicogenomics Database, through Pathway Commons

MIRLET7I is affected by 17beta-hydroxy-5alpha-androstan-3-one [PMID 25846647]; Mercury [PMID 26252056]; N-acetylsphingosine [PMID 20145152]; arsenite(3-) [PMID 22728250]; cadmium dichloride [PMID 20145152]; folic acid [PMID 28752528]; formaldehyde [PMID 21147603]; hydrogen peroxide [PMID 26339600]; paracetamol [PMID 28545106]; paraquat [PMID 28619522]; progesterone [PMID 30328349]; sodium arsenite [PMID 24431212, 28972549, 34032870].